# Striate palmoplantar keratoderma
KEGG disease H00717
Category: Congenital malformation

Striate palmoplantar keratoderma (SPPK) is an autosomal dominant genodermatosis characterized by linear hyperkeratosis of volar aspects of the fingers and on the palm as well as by focal hyperkeratosis on the soles. SPPK is a heterogenous group of disorders caused by mutations in either desmoglein 1 (DSG1), desmoplakin (DSP), or keratin 1 (KRT1).

[Genes]
  (PPKS1) DSG1 (desmoglein 1)
  (PPKS2) DSP (desmoplakin)
  (PPKS3) KRT1 (keratin 1)

[Pathways]
  Cytoskeleton in muscle cells (hsa04820)
  Cornified envelope formation (hsa04382)
  Cadherin signaling (hsa04519)

[Networks]
  Cytoskeleton in muscle cells (nt06539)
  Cornified envelope formation (nt06545)
  Cadherin signaling (nt06549)

[Parent group]
  Palmoplantar keratoderma

[Classification]
  Human diseases in ICD-11 classification > 14 Diseases of the skin > Genetic or developmental disorders affecting the skin > EC20  Genetic disorders of keratinisation
  Pathway-based classification of diseases > Cellular processes > nt06549  Cadherin signaling
  Pathway-based classification of diseases > Cellular processes > nt06539  Cytoskeleton in muscle cells
  Pathway-based classification of diseases > Cellular processes > nt06545  Cornified envelope formation

[Cross-references]
  ICD-11: EC20.31
  MeSH: C536162 C565102 C536163
  OMIM: 148700 612908 607654

[References]
  Kawai K et al. Striate palmoplantar keratoderma. J Dermatol 37:854-6 (2010) doi:10.1111/j.1346-8138.2010.00874.x
  Bragg J et al. Striate palmoplantar keratoderma (Brunauer-Fohs-Siemens syndrome). Dermatol Online J 14:26 (2008) doi:10.5070/D33nq345bt
  Zamiri M et al. Mutation in DSG1 causing autosomal dominant striate palmoplantar keratoderma. Br J Dermatol 161:692-4 (2009) PMID:19558595 [PPKS1]
  Armstrong DK et al. Haploinsufficiency of desmoplakin causes a striate subtype of palmoplantar keratoderma. Hum Mol Genet 8:143-8 (1999) PMID:9887343 [PPKS2]
  Whittock NV et al. Frameshift mutation in the V2 domain of human keratin 1 results in striate palmoplantar keratoderma. J Invest Dermatol 118:838-44 (2002) PMID:11982762 [PPKS3]
